EC 3.1.1.70: cetraxate benzylesterase (BRENDA)

Protein:
- Aspergillus niger [Kuroda 1989]

Natural substrates and products:
- cetraxate benzyl ester + H2O -> cetraxate + benzyl alcohol; Aspergillus niger [Kuroda 1989]
- L-Phe benzyl ester + H2O -> benzyl alcohol + L-phenylalanine; Aspergillus niger [Kuroda 1989]
- L-Tyr benzyl ester + H2O -> benzyl alcohol + L-tyrosine; Aspergillus niger [Kuroda 1989]

Substrates and products:
- enzyme shows no cellulase, protease or lipase activity, does not hydrolyze ester groups such as Tyr-Me, Tyr-tert-Bu, 1-Me, 1-iso-Pro and 1 Ph; Aspergillus niger [Kuroda 1989]
- benzyl esters of substituted phenyl propanoates + H2O -> benzyl alcohol + substituted phenyl propanoate (benzyl esters of aliphatic and aromatic carboxylic acids, benzyl esters of phenylalanine Phe-By and tyrosine Tyr-By are hydrolyzed); Aspergillus niger [Kuroda 1989]

Activators (+):
- EDTA; Aspergillus niger [Kuroda 1989]
- eserine; Aspergillus niger [Kuroda 1989]

Inhibitors (-):
- Ca2+ (1.0 mM, 71% relative residual activity); Aspergillus niger [Kuroda 1989]
- Co2+ (1.0 mM, 68% relative residual activity); Aspergillus niger [Kuroda 1989]
- Cu2+ (1.0 mM, 72% relative residual activity); Aspergillus niger [Kuroda 1989]
- diisopropyl phosphofluoridate (9% relative residual activity); Aspergillus niger [Kuroda 1989]
- Fe2+ (1.0 mM, 81% relative residual activity); Aspergillus niger [Kuroda 1989]
- Hg2+ (9% relative residual activity); Aspergillus niger [Kuroda 1989]
- Mg2+ (1.0 mM, 64% relative residual activity); Aspergillus niger [Kuroda 1989]
- Mn2+ (1.0 mM, 79% relative residual activity); Aspergillus niger [Kuroda 1989]
- Ni2+ (1.0 mM, 67% relative residual activity); Aspergillus niger [Kuroda 1989]
- o-phenanthroline (80% relative residual activity); Aspergillus niger [Kuroda 1989]
- Zn2+ (1.0 mM, 70% relative residual activity); Aspergillus niger [Kuroda 1989]

KM:
- 4 mM for benzyl cetraxate (pH 4.5, 30°C); Aspergillus niger [Kuroda 1989]

Specific activity:
- specific activity 791 units/mg; Aspergillus niger [Kuroda 1989]

Source tissue:
- commercial preparation (Sumizyme AC, Shin-Nippon Chemical Industries Co., Ltd., cellulase activity 2-5 unit/mg); Aspergillus niger [Kuroda 1989]

Subunits:
- monomer (1 * 35000, SDS-PAGE); Aspergillus niger [Kuroda 1989]

Molecular weight:
- 35000 Da (gel filtration); Aspergillus niger [Kuroda 1989]

pH optimum:
- 4.5 (for debenzylating substrate); Aspergillus niger [Kuroda 1989]

Temperature optimum:
- 40 °C (debenzylation); Aspergillus niger [Kuroda 1989]

pI:
- 5.3 (isoelectric focusing, carrier ampholite, pH range from 3.5-10.0 at 200 V for 30 min and 700 V for 90 min); Aspergillus niger [Kuroda 1989]

pH stability:
- 4-7 (stable in this range); Aspergillus niger [Kuroda 1989]

Thermal stability:
- 40 °C (stable at temperatures below); Aspergillus niger [Kuroda 1989]

Purification:
- partial; Aspergillus niger [Kuroda 1989]

Application:
- medicine (cetraxate hydrochloride is a widely used antiulcer agent industrially produced); Aspergillus niger [Kuroda 1989]

References:
[Kuroda 1989] Kuroda, H.; Miyadera, A.; Imura, A.; Suzuki, A. Partial purification, and some properties and reactivities of cetraxate benzyl ester hydrochloride-hydrolyzing enzyme (1989), Chem. Pharm. Bull., 37, 2929-2932.